Pathway figure: Comparison of gene expression profiles between human erythroid cells derived from fetal liver and adult peripheral blood
Paper: Comparison of gene expression profiles between human erythroid cells derived from fetal liver and adult peripheral blood. Amornrat Tangprasittipap, et al. PeerJ. 2018;6:e5527. PMC6120446, F6
Candidate Homo sapiens genes, from OCR of the figure and alias matching: DAO, MPI, SRF, AR, TNF, FAS, DAXX, MEF2C, CD14, TAB2, NLK, OGN, CRP, MPL, FLNA
Candidate Mus musculus genes, from OCR of the figure and alias matching: Dao, Mpi, Srf, Far, Ar, Ps, tp, Tnf, Ack, Fas, Daxx, Mef2c, Cd14, Tab2, Nlk, Ogn, Crp, Mpl, Flna

Caption: The KEGG pathway diagram () shows the mapping of fetal liver (FL) up-regulated and adult peripheral blood (AB) up-regulated genes from data generated in this study to the ‘MAPK signaling’ pathway. The differentially expressed genes are heat map color-coded by the degree of expression difference from red (FL-up) to green (AB-up). Genes marked by yellow stars are also significant by meta-analysis of data generated in this study combined with that from the study.
